# 24-methylenesterol C-methyltransferase
EC 2.1.1.143
Class: Transferases > Transferring one-carbon groups > Methyltransferases
Systematic name: S-adenosyl-L-methionine:24-methylenelophenol C-methyltransferase
Also called: SMT2; 24-methylenelophenol C-241-methyltransferase

## Reaction
- S-adenosyl-L-methionine + 24-methylenelophenol = S-adenosyl-L-homocysteine + (Z)-24-ethylidenelophenol

## Reactions in KEGG
- S-Adenosyl-L-methionine + 24-Methylenelophenol <=> S-Adenosyl-L-homocysteine + 24-Ethylidenelophenol (R05776)

## Substrates
- S-adenosyl-L-methionine; 24-methylenelophenol

## Products
- S-adenosyl-L-homocysteine; (Z)-24-ethylidenelophenol

## Pathways
- Steroid biosynthesis (map00100)
- Metabolic pathways (map01100)
- Biosynthesis of secondary metabolites (map01110)

## Comment
- This is the second methylation step of plant sterol biosynthesis (cf EC 2.1.1.142, cycloartenol 24-C-methyltransferase).

## Orthologs
- 24-methylenesterol C-methyltransferase (K08242): Arabidopsis SMT2, SMT3

## History
- EC 2.1.1.143 created 2001

## References
- Bouvier-Nave P et al. Two families of sterol methyltransferases are involved in the first and the second methylation steps of plant sterol biosynthesis. Eur J Biochem 256:88-96 (1998) PMID:9746350
